CASP10: innate immunity interactions
Curated in InnateDB. Organism: Homo sapiens.

CASP10 physically associates with RIOK3 (physical association). coimmunoprecipitation, epithelial cell, embryonic kidney cell line, PMID 21988832
CASP10 physically associates with RIOK3 (physical association). pull down, epithelial cell, embryonic kidney cell line, PMID 21988832